Reaction: Fe2+ + Heme + 6-Fluorotryptophan + Tryptophan 2,3-dioxygenase <-> Enzyme-ferrous Fe(II) heme-Fluorotryptophan complex (SABIO-RK)